MNXR167758: UDP-2-acetamido-2,6-beta-L-arabino-hexul-4-ose reductase

Reaction: NADH + UDP-2-acetamido-2,6-dideoxy-beta-L-arabino-hex-4-ulose + H(+) = UDP-2-acetamido-2,6-dideoxy-beta-L-talose + NAD(+)
Mass and charge balanced.
Compounds:
- NADH (MNXM10; chebi:57945), C21H27N7O14P2, charge -2, SMILES NC(=O)C1=CN([C@@H]2O[C@H](COP(=O)([O-])OP(=O)([O-])OC[C@H]3O[C@@H](N4C=NC5=C4N=CN=C5N)[C@H](O)[C@@H]3O)[C@@H](O)[C@H]2O)C=CC1
- UDP-2-acetamido-2,6-dideoxy-beta-L-arabino-hex-4-ulose (MNXM1784; chebi:60101), C17H23N3O16P2, charge -2, SMILES CC(=O)N[C@H]1[C@@H](OP(=O)([O-])OP(=O)([O-])OC[C@H]2O[C@@H](N3C=CC(=O)NC3=O)[C@H](O)[C@@H]2O)O[C@@H](C)C(=O)[C@@H]1O
- H(+) (MNXM1; mnx:PROTON), H, charge 1, SMILES [H+]
- UDP-2-acetamido-2,6-dideoxy-beta-L-talose (MNXM1100372; chebi:62372), C17H25N3O16P2, charge -2, SMILES CC(=O)N[C@H]1[C@@H](OP(=O)([O-])OP(=O)([O-])OC[C@H]2O[C@@H](N3C=CC(=O)NC3=O)[C@H](O)[C@@H]2O)O[C@@H](C)[C@@H](O)[C@H]1O
- NAD(+) (MNXM8; chebi:57540), C21H26N7O14P2, charge -1, SMILES NC(=O)C1=CC=C[N+]([C@@H]2O[C@H](COP(=O)([O-])OP(=O)([O-])OC[C@H]3O[C@@H](N4C=NC5=C4N=CN=C5N)[C@H](O)[C@@H]3O)[C@@H](O)[C@H]2O)=C1
EC numbers: 1.1.1.367 (UDP-2-acetamido-2,6-beta-L-arabino-hexul-4-ose reductase)

The same reaction in each source database:
- Rhea 40159: UDP-2-acetamido-2,6-dideoxy-beta-L-arabino-hex-4-ulose + NADH + H(+) = UDP-2-acetamido-2,6-dideoxy-beta-L-talose + NAD(+)
